Kinase: TYK2 (tyrosine kinase 2)
Organism: Homo sapiens
Source: PhosphoSitePlus kinase-substrate dataset
Notation: residue and position, then seven residues on each side, with modifiable residues in lower case

Substrates (6):
- IFNAR1 (interferon alpha and beta receptor subunit 1): Y466 VFLRCINyVFFPSLK (in vitro); Y481 PSSSIDEyFSEQPLK (in vitro)
- RACK1 (receptor for activated C kinase 1): Y194 NHIGHtGyLNTVTVS in WD40 (in vivo)
- SIVA1 (SIVA1 apoptosis inducing factor): Y53 LFLGAQAyLDHVWDE in Siva (in vivo); Y162 LVDCSDMyEKVLCTS in Siva (in vivo)
- STAT1 (signal transducer and activator of transcription 1): Y701 DGPkGtGyIktELIs (in vivo and in vitro)
- STAT3 (signal transducer and activator of transcription 3): Y640 QIQsVEPytkQQLNN in SH2 (in vivo)
- TYK2 (tyrosine kinase 2): Y292 QAEGEPCyIRDSGVA in Jak1_Phl (in vitro); Y1054 AVPEGHEyyRVREDG in PK_Tyr_Ser-Thr (in vitro); Y1055 VPEGHEyyRVREDGD in PK_Tyr_Ser-Thr (in vitro)
